ML-265
Homo sapiens, Comparative Toxicogenomics Database, MeSH C000711471

Interactions in context:
- ML-265 inhibits the reaction [sodium arsenite results in increased expression of CCND1 protein] (PMID 38977090)
- ML-265 inhibits the reaction [sodium arsenite results in decreased expression of FH protein] (PMID 38977090)
- ML-265 inhibits the reaction [sodium arsenite results in increased expression of PCNA protein] (PMID 38977090)
- ML-265 inhibits the reaction [sodium arsenite results in decreased expression of SDHA protein] (PMID 38977090)

Effects on cell and tissue processes:
- ML-265 inhibits the reaction [sodium arsenite results in increased cell population proliferation], in Ureter, Epithelial Cells, Cell Line, Transformed (PMID 38977090)
